echinocandin C (cpd34031) in ModelSEED biochemistry

formula C52H81N7O15, charge 0, mass 1044.25; SMILES CCCCC/C=C\C/C=C\CCCCCCCC(=O)N[C@H]1C[C@@H](O)[C@@H](O)NC(=O)[C@@H]2[C@@H](O)[C@@H](C)CN2C(=O)[C@H]([C@@H](C)O)NC(=O)[C@H]([C@H](O)Cc2ccc(O)cc2)NC(=O)[C@@H]2C[C@@H](O)CN2C(=O)[C@H]([C@@H](C)O)NC1=O; InChIKey NZZDHXBKVFENNY-YBPCKFEPSA-N

MetaCyc CPD-17740

Formed in:
- 2 NADPH + 2 O2 + 2 H+ + echinocandin D => 2 H2O + 2 NADP + echinocandin C (rxn42972)
Consumed in:
- NADPH + O2 + H+ + echinocandin C => H2O + NADP + echinocandin B (rxn40726)